Receptor: JAG2
Organism: Homo sapiens
Protein name: Protein jagged-2

Ligands in cell-cell communication lists:
- NOTCH1 (Neurogenic locus notch homolog protein 1): listed by Baccin 2019 (via LIANA), OmniPath ligrecextra; most lists have ligand and receptor the other way round; PMID 11006133, 16713569, 15358736
- NOTCH2 (Neurogenic locus notch homolog protein 2): listed by Baccin 2019 (via LIANA), OmniPath ligrecextra; most lists have ligand and receptor the other way round; PMID 10958687, 16713569
- NOTCH3 (Neurogenic locus notch homolog protein 3): listed by Baccin 2019 (via LIANA), OmniPath ligrecextra; most lists have ligand and receptor the other way round; PMID 11006133, 16713569